Transport systems of one family in the Transporter Classification Database (Putative transport proteins).

The Epl1/Sm1 protein of 382 aas and 7 TMSs.
Example: Epl1/Sm1 protein of Trichoderma parareesei
Protein: OTA03124 - OTA03124.1 Epl1/Sm1 - Trichoderma parareesei - 7 TMS

4-aminobutyrate aminotransferase / (S)-3-amino-2-methylpropionate transaminase of 916 aas and 7 N-terminal TMSs. The enzyme is C-terminal.
Example: 4-aminobutyrate aminotransferase of Talaromyces islandicus (Penicillium islandicum)
Protein: CRG88657 - CRG88657.1 4-aminobutyrate aminotransferase / (S)-3-amino-2-methylpropionate transaminase - Talaromyces islandicus - 8 TMS

Uncharacterized protein of 356 aas and 6 or 7 N-terminal TMSs.
Example: UP of Tolypocladium paradoxum
Protein: POR37500 - POR37500.1 Uncharacterized protein TPAR_02288 - Tolypocladium paradoxum - 5 TMS

CFEM domain containing proteinof 313 aas and 7 TMSs.
Example: CFEM domain protein of Macrophomina phaseolina
Protein: EKG16306 - EKG16306.1 CFEM domain containing protein - Macrophomina phaseolina MS6 - 5 TMS

Uncharacterized protein of 768 aas and 7 centrally located TMSs. Quercus suber is the only plant (or non-fungal organism) that appears to encode this domain within its genome. This suggests that it and its paralogs could be due to contaminating fungal DNA.
Example: UP of Quercus suber
Protein: POE47575.1 - hypothetical protein CFP56_00906 - Quercus suber - 6 TMS

Uncharacterized protein of 371 aas and 7 TMSs.
Example: UP of Quercus suber
Protein: POE87139.1 - hypothetical protein CFP56_76004 - Quercus suber - 7 TMS

PTH11 receptor of 628 aas and 7 TMSs. It is required for pathogenicity. PTH11 has an amino-terminal extracellular cysteine-rich EGF-like domain (CFEM domain), a characteristic also seen in human GPCRs. Sixty-one PTH11-related proteins were identified in M. grisea that share a common domain with homologs in Neurospora crassa and other fungi belonging to this sub-phylum of the Ascomycota (the Pezizomycotina). None was detected in other fungal groups (Basidiomycota or other Ascomycota subphyla, including yeasts) or any other eukaryote. These proteins were suggested to be GPCRs (Kulkarni et al. 2005).
Example: PTH11 of Magnaporthe grisea (Rice blast fungus) (Pyricularia oryzae)
Protein: Q9Y786 - Integral membrane protein - Magnaporthe grisea (Crabgrass-specific blast fungus) - 7 TMS

Uncharacterized protein of 469 aas and 7 TMSs.
Example: UP of Madurella mycetomatis
Protein: KXX77649.1 - hypothetical protein MMYC01_205976 - Madurella mycetomatis - 7 TMS

Uncharacterized protein of 544 aas with 7 N-terminal TMSs and a C-terminal hydrohilic domain.
Example: UP of Epicoccum nigrum
Protein: OSS47187.1 - hypothetical protein B5807_09883 - Epicoccum nigrum - 7 TMS

This is The 7 TMS Domain-containing Protein (7DCP) Family (TC 9.B.313).